Formation of HIV-1 elongation complex containing HIV-1 Tat

Organism: Homo sapiens
Source: Reactome R-HSA-167200

This HIV-1 event was inferred from the corresponding human RNA Poll II transcription event in Reactome. The details relevant to HIV-1 are described below. For a more detailed description of the general mechanism, see the link to the corresponding RNA Pol II transcription event below.
The formation of the HIV-1 elongation complex involves Tat mediated recruitment of P-TEFb(Cyclin T1:Cdk9) to the TAR sequence (Wei et al, 1998) and P-TEFb(Cyclin T1:Cdk9) mediated phosphorylation of the RNA Pol II CTD as well as the negative transcriptional elongation factors DSIF and NELF (Herrmann, 1995; Ivanov et al. 2000; Fujinaga et al. 2004; Zhou et al., 2004).
Evidence (PubMed): 7853496, 15564463, 14701750, 10757782, 9491887

Part of: Tat-mediated elongation of the HIV-1 transcript

Steps, following the curated links (steps without a link are placed after those that make their inputs):

Step 1: Association of Tat with P-TEFb(Cyclin T1:Cdk9)
Equation: Tat (P04608) + P-TEFb(Cyclin T1:Cdk9) complex -> Tat:P-TEFb(Cyclin T1:Cdk9) complex
Takes place in: nucleoplasm
Tat associates with the Cyclin T1 subunit of P-TEFb (Cyclin T1:Cdk9) through a region of cysteine-rich and core sequences referred to as the ARM domain within Tat (Wei et al., 1998; see also Herrmann 1995). This interaction is believed to involve metal ions stabilized by cysteine residues in both proteins (Bieniasz et al., 1998; Garber et al., 1998).
Where:
  P-TEFb(Cyclin T1:Cdk9) complex = complex of CCNT1, CDK9
  Tat:P-TEFb(Cyclin T1:Cdk9) complex = complex of Tat (P04608), P-TEFb(Cyclin T1:Cdk9) complex
Evidence (PubMed): 7853496, 9843510, 9832504, 9491887
Follows, from another pathway: Formation of the P-TEFb(Cyclin T1:Cdk9) complex (in Interactions of Tat with host cellular proteins)

Step 2: Hyperphosphorylation (Ser2) of RNA Pol II CTD by the P-TEFb(Cyclin T1:Cdk9) complex
Equation: DSIF:NELF:early elongation complex + 11 ATP + Tat:P-TEFb(Cyclin T1:Cdk9) complex -> 11 ADP + Cap Binding Complex (CBC) + Tat-containing early elongation complex with hyperphosphorylated Pol II CTD
Takes place in: nucleoplasm
Enzyme or catalyst: Tat:P-TEFb(Cyclin T1:Cdk9) complex, RNA polymerase II CTD heptapeptide repeat kinase activity (active unit: CDK9) (EC 2.7.11.23)
The association between Tat, TAR and P-TEFb is believed to bring the catalytic subunit of P-TEFb(Cyclin T1:Cdk9) in close proximity to Pol II where it hyperphosphorylates the CTD of Pol II (Herrmann et al., 1995; Zhou et al. 2000). In the presence of Tat, P-TEFb(Cyclin T1:CDK9) has been shown to phosphorylate serine 5 in addition to serine 2 suggesting that modification of the substrate specificity of CDK9 may play a role in the ability of Tat to promote transcriptional elongation (Zhou et al. 2000).
Where:
  DSIF:NELF:early elongation complex = complex of RNA Pol II (hypophosphorylated) complex bound to DSIF protein, NELF complex
  RNA Pol II (hypophosphorylated) complex bound to DSIF protein = complex of RNA Pol II (hypophosphorylated):capped pre-mRNA complex, DSIF complex
  RNA Pol II (hypophosphorylated):capped pre-mRNA complex = complex of RNA Polymerase II holoenzyme complex (hypophosphorylated):TFIIF complex, Cap Binding Complex (CBC), CTDP1, capped HIV-1 pre-mRNA
  RNA Polymerase II holoenzyme complex (hypophosphorylated):TFIIF complex = complex of POLR2J, TFIIF, POLR2G, POLR2H, POLR2E, POLR2L, POLR2B, POLR2K, POLR2I, POLR2D, POLR2F, POLR2C, p-S5(CTD)-POLR2A
  TFIIF = complex of GTF2F2, GTF2F1
  p-S5(CTD)-POLR2A: with O-phospho-L-serine at 1843, O-phospho-L-serine at 1850, O-phospho-L-serine at 1857, O-phospho-L-serine at 1864, O-phospho-L-serine at 1871, O-phospho-L-serine at 1878, O-phospho-L-serine at 1892, O-phospho-L-serine at 1899, O-phospho-L-serine at 1906, O-phospho-L-serine at 1913, O-phospho-L-serine at 1920, O-phospho-L-serine at 1927, O-phospho-L-serine at 1934
  Cap Binding Complex (CBC) = complex of NCBP2, NCBP1
  DSIF complex = complex of SUPT4H1, p-SUPT5H
  p-SUPT5H: with phosphorylated residue
  NELF complex = complex of NELFB, NELFA, NELFE, NELFCD
  Tat-containing early elongation complex with hyperphosphorylated Pol II CTD = complex of CTDP1, NELF complex, RNA Polymerase II holoenzyme complex (hyperphosphorylated):TFIIF complex, DSIF complex, HIV-1 template:capped HIV-1 transcript hybrid, Tat:P-TEFb(Cyclin T1:Cdk9) complex
  RNA Polymerase II holoenzyme complex (hyperphosphorylated):TFIIF complex = complex of p-POLR2, TFIIF
  p-POLR2 = complex of POLR2J, POLR2G, POLR2H, POLR2E, POLR2L, POLR2B, POLR2K, POLR2I, POLR2D, p-S2,S5(CTD)-POLR2A, POLR2F, POLR2C
  p-S2,S5(CTD)-POLR2A: with O-phospho-L-serine at 1843, O-phospho-L-serine at 1847, O-phospho-L-serine at 1850, O-phospho-L-serine at 1857, O-phospho-L-serine at 1861, O-phospho-L-serine at 1864, O-phospho-L-serine at 1868, O-phospho-L-serine at 1871, O-phospho-L-serine at 1875, O-phospho-L-serine at 1878, O-phospho-L-serine at 1882, O-phospho-L-serine at 1889, O-phospho-L-serine at 1892, O-phospho-L-serine at 1896, O-phospho-L-serine at 1899, O-phospho-L-serine at 1906, O-phospho-L-serine at 1910, O-phospho-L-serine at 1913, O-phospho-L-serine at 1917, O-phospho-L-serine at 1920, O-phospho-L-serine at 1924, O-phospho-L-serine at 1927, O-phospho-L-serine at 1931, O-phospho-L-serine at 1934
Evidence (PubMed): 7853496, 10866664

Step 3: Phosphorylation of NEFL by the P-TEFb(Cyclin T1:Cdk9) complex
Equation: Tat-containing early elongation complex with hyperphosphorylated Pol II CTD + ATP -> ADP + Tat-containing early elongation complex with hyperphosphorylated Pol II CTD and phospho-NELF
Takes place in: nucleoplasm
Enzyme or catalyst: Tat-containing early elongation complex with hyperphosphorylated Pol II CTD, RNA polymerase II CTD heptapeptide repeat kinase activity (active unit: Tat:P-TEFb(Cyclin T1:Cdk9) complex) (EC 2.7.11.23)
Phosphorylation of the RD subunit of NEFL by P-TEFb(Cyclin T1:Cdk9) results in the dissociation of NEFL from TAR as well as the conversion of NEFL to an elongation factor (Fujinaga et al., 2004)
Where:
  Tat-containing early elongation complex with hyperphosphorylated Pol II CTD and phospho-NELF = complex of phospho-NELF complex, CTDP1, RNA Polymerase II holoenzyme complex (hyperphosphorylated):TFIIF complex, DSIF complex, HIV-1 template:capped HIV-1 transcript hybrid, Tat:P-TEFb(Cyclin T1:Cdk9) complex
  phospho-NELF complex = complex of NELFB, p-NELFE, NELFA, NELFCD
  p-NELFE: with phosphorylated residue
Evidence (PubMed): 14701750
Follows, from another pathway: Hyperphosphorylation (Ser2) of RNA Pol II CTD by P-TEFb complex (in Formation of HIV elongation complex in the absence of HIV Tat)
Followed by: step 4

Step 4: Phosphorylation of DSIF by the P-TEFb(Cyclin T1:Cdk9) complex
Equation: Tat-containing early elongation complex with hyperphosphorylated Pol II CTD and phospho-NELF + ATP -> ADP + Tat-containing early elongation complex with hyperphosphorylated Pol II CTD ( phospho-NELF phospho DSIF)
Takes place in: nucleoplasm
Enzyme or catalyst: Tat-containing early elongation complex with hyperphosphorylated Pol II CTD and phospho-NELF, RNA polymerase II CTD heptapeptide repeat kinase activity (active unit: Tat:P-TEFb(Cyclin T1:Cdk9) complex) (EC 2.7.11.23)
Phosphorylation of the Spt5 subunit of DSIF by P-TEFb(Cyclin T1:Cdk9) results in the conversion of DSIF to an elongation factor (Ivanov al. 2000).
Where:
  Tat-containing early elongation complex with hyperphosphorylated Pol II CTD ( phospho-NELF phospho DSIF) = complex of phospho-NELF complex, CTDP1, RNA Polymerase II holoenzyme complex (hyperphosphorylated):TFIIF complex, HIV-1 template:capped HIV-1 transcript hybrid, Tat:P-TEFb(Cyclin T1:Cdk9) complex, phospho-DSIF complex
  phospho-DSIF complex = complex of SUPT4H1, p-SUPT5H
Evidence (PubMed): 10757782
Followed by: step 5

Step 5: Recruitment of elongation factors to form HIV-1 elongation complex
Equation: TFIIH + ELL + FACT complex + TCEA1 + Elongin Complex + Tat-containing early elongation complex with hyperphosphorylated Pol II CTD ( phospho-NELF phospho DSIF) -> HIV-1 elongation complex containing Tat
Takes place in: nucleoplasm
At the beginning of this reaction, 1 molecule of 'FACT complex', 1 molecule of 'Elongin Complex', 1 molecule of 'TFIIH', 1 molecule of 'RNA polymerase II elongation factor ELL', 1 molecule of 'Tat-containing early elongation complex with hyperphosphorylated Pol II CTD ( phospho-NELF phospho DSIF)', and 1 molecule of 'TFIIS protein' are present. At the end of this reaction, 1 molecule of 'HIV-1 elongation complex containing Tat' is present.
This reaction takes place in the 'nucleus'.
Where:
  TFIIH = complex of GTF2H2, GTF2H5, ERCC2, ERCC3, GTF2H4, CAK, GTF2H1, GTF2H3
  CAK = complex of CDK7, MNAT1, CCNH
  FACT complex = complex of SUPT16H, SSRP1
  Elongin Complex = complex of Elongin B:C complex, Elongin A
  Elongin B:C complex = complex of EloB, EloC
  Elongin A = any of EloA, TCEB3B (ELOA2)
  HIV-1 elongation complex containing Tat = complex of TFIIH, ELL, FACT complex, TCEA1, Elongin Complex, Tat-containing early elongation complex with hyperphosphorylated Pol II CTD ( phospho-NELF phospho DSIF)
Evidence (PubMed): 12676794
Follows, from another pathway: Formation of FACT complex (in RNA Polymerase II Pre-transcription Events); Formation of Elongin complex (in RNA Polymerase II Pre-transcription Events)
Leads on, in another pathway, to: Addition of nucleotides leads to HIV-1 transcript elongation (in Tat-mediated elongation of the HIV-1 transcript)

Participating genes (43): CCNH, CCNT1, CDK7, CDK9, CTDP1, ELL, ELOA, ELOA2, ELOB, ELOC, ERCC2, ERCC3, GTF2F1, GTF2F2, GTF2H1, GTF2H2, GTF2H3, GTF2H4, GTF2H5, MNAT1, NCBP1, NCBP2, NELFA, NELFB, NELFCD, NELFE, POLR2A, POLR2B, POLR2C, POLR2D, POLR2E, POLR2F, POLR2G, POLR2H, POLR2I, POLR2J, POLR2K, POLR2L, SSRP1, SUPT16H, SUPT4H1, SUPT5H, TCEA1
HIV-1 M:B_HXB2R genes: tat